Regulator: NTRK1
Type: protein
Organism: Homo sapiens
Identifier: P04629
Protein name: High affinity nerve growth factor receptor

Targets:
NTRK1 up-regulates ABL1 by binding. PMID 10708759
NTRK1 up-regulates FRS2 by binding. PMID 10092678
NTRK1 up-regulates PLCG1 by binding. PMID 10708759
NTRK1 up-regulates SH2B1 by binding. PMID 15082760
NTRK1 up-regulates SHC1 by binding. PMID 10708759
NTRK1 up-regulates the activity of CTNNB1 by phosphorylation at Tyr142. PMID 22558232
NTRK1 up-regulates NTRK1 by phosphorylation at Tyr496, Tyr680, Tyr681, Tyr791, Tyr676. PMID 9099755
NTRK1 up-regulates PLCG1 by phosphorylation. PMID 8384556
NTRK1 up-regulates SH2B2 by phosphorylation. PMID 9856458
NTRK1 up-regulates the activity of SHC3 by phosphorylation at Tyr283, Tyr301, Tyr219, Tyr218. PMID 11791173
NTRK1 up-regulates ARHGAP32 by relocalization. PMID 12446789